Anticancer effects of resveratrol – Modulation of transcription factors
The anticancer effects of resveratrol – Modulation of transcription factors. Nichelle C. Whitlock, et al. Nutr Cancer. ;64(4):493-502. PMC3349800, F2

PI3K/Akt-mediated phosphorylation results in the inactivation of FoxO transcription factors. FoxO phosphorylation by PI3K/Akt facilitates FoxO interaction with 14-3-3 chaperone proteins and nuclear export; cytoplasmic sequestration inhibits FoxO-dependent transcription (). Resveratrol blocks Akt activation and subsequent FoxO phosphorylation and nuclear export; on the other hand, resveratrol-induced FoxO expression facilitates trans-activation of anti-proliferative/pro-apoptotic forkhead response element (FHRE)-driven promoters (see text for references). GF, growth factor; RTK, receptor tyrosine kinase.
